Reaction: NADH + a 2,3-saturated fatty acid = an n-alkanal + NAD(+) + H2O
Not balanced or not checked.
Compounds:
- NADH (MNXM10; chebi:57945), C21H27N7O14P2, charge -2, SMILES NC(=O)C1=CN([C@@H]2O[C@H](COP(=O)([O-])OP(=O)([O-])OC[C@H]3O[C@@H](N4C=NC5=C4N=CN=C5N)[C@H](O)[C@@H]3O)[C@@H](O)[C@H]2O)C=CC1
- a 2,3-saturated fatty acid (MNXM726853; chebi:76928), C3H4O2*, charge -1, SMILES [*]CCC(=O)[O-]
- an n-alkanal (MNXM726972; chebi:12834), C3H5O*, charge 0, SMILES [*]CCC=O
- NAD(+) (MNXM8; chebi:57540), C21H26N7O14P2, charge -1, SMILES NC(=O)C1=CC=C[N+]([C@@H]2O[C@H](COP(=O)([O-])OP(=O)([O-])OC[C@H]3O[C@@H](N4C=NC5=C4N=CN=C5N)[C@H](O)[C@@H]3O)[C@@H](O)[C@H]2O)=C1
- H2O (WATER; mnx:WATER), H2O, charge 0, SMILES [H]O[H]

The same reaction in each source database:
- MetaCyc: an odd numbered straight chain 2,3,4-saturated fatty aldehyde + NAD+ + H2O => an odd numbered straight chain 2,3,4-saturated fatty acid + NADH + 2 H+

Names: fatty aldehyde dehydrogenase; aldehyde dehydrogenase (NAD(+))
EC numbers: 1.2.1.3 (aldehyde dehydrogenase (NAD(+)))
Source identifiers: MetaCyc RXN66-476
MetaNetX MNXR123746
